Pathway figure: Integrated transcriptomic and metabolomic analysis of plant hormone signal transduction pathways following CaCl₂ treatment
Paper: Integrative transcriptomic and metabolomic analyses reveal mechanisms underlying calcium-induced enhancement of female flower production in Cucumis sativus L. Can Wang, et al. BMC Plant Biol. 2026;26(NA). PMC13005351, F6
Automatic matches of the figure's words to Homo sapiens gene names (unchecked): EBF2, EBF1, ABI1, ABI2, NPR1, BAK1, BIN2

Caption: Integrated transcriptomic and metabolomic analysis of plant hormone signal transduction pathways following CaCl₂ treatment. The left panel demonstrates endogenous hormone levels including abscisic acid (ABA), total gibberellin (GA), zeatin, indole-3-acetic acid (IAA), jasmonic acid (JA), and salicylic acid (SA) across treatment groups. * P < 0.05, ** P < 0.01, ns = not significant (Student’s t-test). The main panel displays hormone signal transduction pathways for eight hormones: ethylene, ABA, GA, cytokinin, auxin, JA, SA, and brassinosteroid. Colored heatmaps beneath each pathway represent the transcript abundance of corresponding genes across treatment groups. Symbols indicate regulatory mechanisms: “ + P” = phosphorylation; “ + u” = ubiquitination; “⊣” = inhibition. The right panel shows key physiological processes regulated by each hormone pathway. The top-right insert shows metabolite abundance of S-adenosylmethionine (AdoMet) and methionine (precursors in plant hormone biosynthesis) across treatment groups. Gene abbreviations in the hormone signaling pathways follow standard plant nomenclature. Full gene names are provided in Table S5
